# Febrifugine
KEGG compound C10677

Properties:
* Formula: C16H19N3O3
* Exact mass: 301.1426
* Mol weight: 301.34

Classification:
* Phytochemical compounds > Alkaloids > Alkaloids derived from tryptophan and anthranilic acid > Quinazoline alkaloids

Cross-references:
* CAS: 24159-07-7
* PubChem: 12860
* ChEBI: 4994
* KNApSAcK: C00002160
* J-GLOBAL: J1.053.612J
